Category: T-cells
Organism: Homo sapiens
Source: UniProt tissue, tissue

Members (83):
1. ART4, BTN3A2, BTN3A3, CCR10, CCR4, CCR6, CCRL2, CD28, CD84, CENPU, CHRNA9, CHST15, CLEC12A, CMKLR1, CRLF2, CXCR3, CYFIP2, DBN1, DKK4, DPP10, DTX1, FKBP2, FUT5, FYB1, FYB2, GATA3, GIMAP1, GIMAP2, GIMAP6, GIMAP7, GIMAP8, GNLY, HHLA2, HLX, HRH4, IFNGR2, IGSF8, IL10, IL10RA, IL13RA1, IL22RA1, KLRG1, LAIR1, LAT, LILRA2, LILRA5, LIME1, MACIR, MAVS, MILR1
2. MOSPD2, NCKAP1L, NFAM1, NFATC1, NFKBIL1, NLRP3, NSRP1, PAG1, PHYH, PODXL2, PRKCQ, PSTPIP1, PTPN2, PTPN22, RASGRP1, RHEX, RNF125, SKAP1, SLA2, SLAMF9, SLC30A8, SPIB, TASL, TCF7, TNFAIP8L2, TNFRSF17, TNFSF13B, TRAT1, TSC22D3, TSPAN7, TXK, ULBP1, ZNF750